Ortholog: gastrokine-3
KEGG ortholog K25540
Symbol: GKN3

[Functional classification]
  KEGG Orthology (KO) > Not Included in Pathway or Brite > Unclassified: signaling and cellular processes > Signaling proteins

[Genes in model organisms]
  Mus musculus (house mouse): Gkn3
  Rattus norvegicus (rat): Gkn3

[References]
  Menheniott TR et al. A novel gastrokine, Gkn3, marks gastric atrophy and shows evidence of adaptive gene loss in humans. Gastroenterology 138:1823-35 (2010) PMID:20138039
